Crosstalk between Hh signaling pathway and PI3K/AKT/mTOR pathway, Wnt/Beta-catenin pathway, Notch pathway
Recent Advances in Signaling Pathways Comprehension as Carcinogenesis Triggers in Basal Cell Carcinoma. Mircea Tampa, et al. J Clin Med. 2020 Sep;9(9):3010. PMC7565128, F2

Crosstalk between Hh signaling pathway and PI3K/AKT/mTOR pathway, Wnt/β-catenin pathway, Notch pathway. Shh—Sonic hedgehog; PTCH1—protein patched homolog 1; SMO—smoothened protein; GLI—glioma-associated oncogenes; TKR—tyrosine kinase receptor; PDK-1—phosphoinositide-dependent kinase-1; PI3K—phosphoinositide 3-kinase; AKT—protein kinase B (PKB); mTOR—mammalian target of rapamycin; S6K1— S6 kinase 1; FZD—Frizzled receptors; LRP—low-density lipoprotein receptor related protein; APC—adenomatous polyposis coli; GSK3β—glycogen synthase kinase β; NICD—the intracellular fragment of Notch; Maml1—mastermind-like protein 1.

Candidate Homo sapiens genes, from OCR of the figure and alias matching: SHH, CTNNB1, APC, MTOR, GLI1, SOX9, JUN, PTCH1, SMO, LRP6, LRP5
